glycosylphosphatidylinositol phospholipase D
Rhea reaction RHEA:10832

Enzyme classification: EC 3.1.4.50, glycosylphosphatidylinositol phospholipase D
Equation: a 6-(alpha-D-glucosaminyl)-1-(1,2-diacyl-sn-glycero-3-phospho)-1D-myo-inositol + H2O = 6-(alpha-D-glucosaminyl)-1D-myo-inositol + a 1,2-diacyl-sn-glycero-3-phosphate + H(+)
Left side:
- a 6-(alpha-D-glucosaminyl)-1-(1,2-diacyl-sn-glycero-3-phospho)-1D-myo-inositol [6-(α-D-glucosaminyl)-1-phosphatidyl-1D-myo-inositol zwitterion]: CHEBI:57997; formula C17H28NO17PR2, charge 0; SMILES *C(=O)OC[C@H](COP(=O)([O-])O[C@@H]1[C@H](O)[C@H](O)[C@@H](O)[C@H](O)[C@H]1O[C@H]1O[C@H](CO)[C@@H](O)[C@H](O)[C@H]1[NH3+])OC(*)=O
- H2O [water]: CHEBI:15377; formula H2O, charge 0; SMILES O
Right side:
- 6-(alpha-D-glucosaminyl)-1D-myo-inositol [6-(α-D-glucosazaniumyl)-1D-myo-inositol]: CHEBI:58700; formula C12H24NO10, charge 1; SMILES [NH3+][C@H]1[C@@H](O[C@H]2[C@H](O)[C@H](O)[C@H](O)[C@@H](O)[C@@H]2O)O[C@H](CO)[C@@H](O)[C@@H]1O
- a 1,2-diacyl-sn-glycero-3-phosphate [1,2-diacyl-sn-glycerol 3-phosphate(2−)]: CHEBI:58608; formula C5H5O8PR2, charge -2; SMILES [1*]C(=O)OC[C@H](COP(=O)([O-])[O-])OC([2*])=O
- H(+) [hydron]: CHEBI:15378; formula H, charge 1; SMILES [H+]
Reaction SMILES (left to right): *C(=O)OC[C@]([H])(COP(=O)([O-])O[C@@H]1[C@H](O)[C@H](O)[C@@H](O)[C@H](O)[C@H]1O[C@H]1O[C@H](CO)[C@@H](O)[C@H](O)[C@H]1[NH3+])OC(*)=O.[H]O[H]>>[NH3+][C@H]1[C@@H](O[C@H]2[C@H](O)[C@H](O)[C@H](O)[C@@H](O)[C@@H]2O)O[C@H](CO)[C@@H](O)[C@@H]1O.[1*]C(=O)OC[C@H](COP(=O)([O-])[O-])OC([2*])=O.[H+]
Status: approved, chemically balanced.
Gene Ontology function: GO:0140336 glycosylphosphatidylinositol phospholipase D activity
Cross-references: MetaCyc GLYCOPROTEIN-PHOSPHOLIPASE-D-RXN; KEGG R07398

Enzymes curated in Swiss-Prot (1 proteins, 1 organisms):
- Dictyostelium discoideum (Social amoeba): pldG, Phosphatidylinositol-glycan-specific phospholipase D (Q86AV9)

Literature: PMID:7961859, PMID:11254757, PMID:3422494
